A KEGG ortholog group

Diseases
- Hypotaurinemic retinal degeneration and cardiomyopathy (H02774)

Functional classification
- KEGG Orthology (KO) > Brite Hierarchies > Protein families: signaling and cellular processes > Transporters
- Transporters > Solute carrier family (SLC) > SLC6: Sodium- and chloride-dependent neurotransmitter transporter

This ortholog is solute carrier family 6 (neurotransmitter transporter, taurine) member 6.
KEGG ortholog K05039
Symbol: SLC6A6, TAUT

Genes in model organisms
- Homo sapiens (human): SLC6A6
- Mus musculus (house mouse): Slc6a6
- Drosophila melanogaster (fruit fly): ine
- Rattus norvegicus (rat): Slc6a6
- Danio rerio (zebrafish): slc6a6a, si:ch211-225b11.1, si:ch211-283g2.1, slc6a6b

Cross-references
- GO: 0005369
- TC: 2.A.22.3.3

References
- Ramamoorthy S et al. Functional characterization and chromosomal localization of a cloned taurine transporter from human placenta. Biochem J 300 ( Pt 3):893-900 (1994) PMID:8010975
- Thimgan MS et al. Comparative sequence analysis and tissue localization of members of the SLC6 family of transporters in adult Drosophila melanogaster. J Exp Biol 209:3383-404 (2006) doi:10.1242/jeb.02328
